Network: CaMK2-p38-MK2-ALOX5 pathway
KEGG network element N01776, Homo sapiens
Type: Reference

Definition:
CAMK2 -> p38 -> MK2 -- ALOX5(cyto) -> ALOX5(nuclear)

Steps:
Step 1: CAMK2 (CAMK2A, CAMK2B, CAMK2D, CAMK2G) activates p38 (MAPK14, MAPK11, MAPK13, MAPK12).
Step 2: p38 activates MK2 (MAPKAPK2).
Step 3: MK2 binds ALOX5(cyto) (ALOX5).
Step 4: ALOX5(cyto) leads to ALOX5(nuclear) (ALOX5).

Genes:
  CAMK2A; calcium/calmodulin dependent protein kinase II alpha (GeneID 815)
  CAMK2B; calcium/calmodulin dependent protein kinase II beta (GeneID 816)
  CAMK2D; calcium/calmodulin dependent protein kinase II delta (GeneID 817)
  CAMK2G; calcium/calmodulin dependent protein kinase II gamma (GeneID 818)
  MAPK14; mitogen-activated protein kinase 14 (GeneID 1432)
  MAPK11; mitogen-activated protein kinase 11 (GeneID 5600)
  MAPK13; mitogen-activated protein kinase 13 (GeneID 5603)
  MAPK12; mitogen-activated protein kinase 12 (GeneID 6300)
  MAPKAPK2; MAPK activated protein kinase 2 (GeneID 9261)
  ALOX5; arachidonate 5-lipoxygenase (GeneID 240)

Network maps:
  Efferocytosis (nt06535)

Pathways:
  Efferocytosis (hsa04148)

References:
  Cai B et al. MerTK signaling in macrophages promotes the synthesis of inflammation resolution mediators by suppressing CaMKII activity. Sci Signal 11:11/549/eaar3721 (2018) doi:10.1126/scisignal.aar3721
  Zhang J et al. Mechanisms of efferocytosis in determining inflammation resolution: Therapeutic potential and the association with cardiovascular disease. Br J Pharmacol 179:5151-5171 (2022) doi:10.1111/bph.15939
